camphene
Rattus norvegicus, Comparative Toxicogenomics Database, MeSH C019286

Interactions in context:
- [camphene co-treated with geraniol] inhibits the reaction [nimesulide results in increased cleavage of CASP3 protein] (PMID 22509279)
- [camphene co-treated with geraniol] inhibits the reaction [nimesulide results in increased cleavage of CASP9 protein] (PMID 22509279)
- [camphene co-treated with geraniol] inhibits the reaction [nimesulide results in decreased expression of GPX1 mRNA] (PMID 22509279)
- [camphene co-treated with geraniol] inhibits the reaction [nimesulide results in decreased activity of GSR protein] (PMID 22509279)
- [camphene co-treated with geraniol] inhibits the reaction [nimesulide results in decreased expression of GSR mRNA] (PMID 22509279)
- [camphene co-treated with geraniol] inhibits the reaction [nimesulide results in increased expression of NOS2 mRNA] (PMID 22509279)
- [camphene co-treated with geraniol] inhibits the reaction [nimesulide results in increased expression of NOS2 protein] (PMID 22509279)
- [camphene co-treated with geraniol] inhibits the reaction [nimesulide results in increased expression of OGG1 protein] (PMID 22509279)
- [camphene co-treated with geraniol] inhibits the reaction [nimesulide results in decreased expression of SOD1 mRNA] (PMID 22509279)
- [camphene co-treated with geraniol] inhibits the reaction [nimesulide results in decreased expression of SOD2 mRNA] (PMID 22509279)
- [camphene co-treated with geraniol] inhibits the reaction [nimesulide results in decreased expression of SOD2 protein] (PMID 22509279)

Effects on cell and tissue processes:
- [camphene co-treated with geraniol] inhibits the reaction [nimesulide affects bilirubin transport], in Serum (PMID 22509279)
- [camphene co-treated with geraniol] inhibits the reaction [[nimesulide affects bilirubin transport] which results in increased abundance of Bilirubin], in Serum (PMID 22509279)
- [camphene co-treated with geraniol] inhibits the reaction [nimesulide results in decreased electron transport chain], in Mitochondria, Liver (PMID 22509279)
- [camphene co-treated with geraniol] inhibits the reaction [nimesulide results in increased glutathione metabolic process], in Mitochondria, Liver (PMID 22509279)
- [camphene co-treated with geraniol] inhibits the reaction [[nimesulide results in increased glutathione metabolic process] which results in decreased abundance of Glutathione], in Mitochondria, Liver (PMID 22509279)
- [camphene co-treated with geraniol] inhibits the reaction [nimesulide results in increased lipid oxidation], in Mitochondria, Liver (PMID 22509279)
- [camphene co-treated with geraniol] inhibits the reaction [nimesulide results in increased lipid oxidation], in Liver, Cytosol (PMID 22509279)
- [camphene co-treated with geraniol] inhibits the reaction [[nimesulide results in increased lipid oxidation] which results in increased abundance of Malondialdehyde], in Mitochondria, Liver (PMID 22509279)
- [camphene co-treated with geraniol] inhibits the reaction [[nimesulide results in increased lipid oxidation] which results in increased abundance of Malondialdehyde], in Liver, Cytosol (PMID 22509279)
- [camphene co-treated with geraniol] inhibits the reaction [nimesulide results in decreased maintenance of protein location in mitochondrion], in Liver (PMID 22509279)
- [camphene co-treated with geraniol] inhibits the reaction [[nimesulide results in decreased maintenance of protein location in mitochondrion] which affects the localization of AIFM1 protein], in Liver (PMID 22509279)
- [camphene co-treated with geraniol] inhibits the reaction [[nimesulide results in decreased maintenance of protein location in mitochondrion] which affects the localization of CYCS protein], in Liver (PMID 22509279)
- [camphene co-treated with geraniol] inhibits the reaction [[nimesulide results in decreased maintenance of protein location in mitochondrion] which affects the localization of ENDOG protein], in Liver (PMID 22509279)
- [camphene co-treated with geraniol] inhibits the reaction [nimesulide results in increased negative regulation of glutathione peroxidase activity], in Mitochondria, Liver (PMID 22509279)
- [camphene co-treated with geraniol] inhibits the reaction [nimesulide results in increased negative regulation of glutathione peroxidase activity], in Liver, Cytosol (PMID 22509279)
- [camphene co-treated with geraniol] inhibits the reaction [nimesulide results in increased negative regulation of superoxide dismutase activity], in Mitochondria, Liver (PMID 22509279)
- [camphene co-treated with geraniol] inhibits the reaction [nimesulide results in increased negative regulation of superoxide dismutase activity], in Liver, Cytosol (PMID 22509279)
- [camphene co-treated with geraniol] inhibits the reaction [nimesulide results in increased nicotinamide nucleotide metabolic process], in Mitochondria, Liver (PMID 22509279)
- [camphene co-treated with geraniol] inhibits the reaction [[nimesulide results in increased nicotinamide nucleotide metabolic process] which results in increased oxidation of NAD], in Mitochondria, Liver (PMID 22509279)
- [camphene co-treated with geraniol] inhibits the reaction [[nimesulide results in increased nicotinamide nucleotide metabolic process] which results in increased oxidation of NADP], in Mitochondria, Liver (PMID 22509279)
- [camphene co-treated with geraniol] inhibits the reaction [nimesulide results in increased positive regulation of mitochondrial depolarization], in Mitochondria, Liver (PMID 22509279)
- [camphene co-treated with geraniol] inhibits the reaction [nimesulide results in increased positive regulation of mitochondrial membrane permeability], in Mitochondria, Liver (PMID 22509279)
- [camphene co-treated with geraniol] inhibits the reaction [nimesulide results in increased positive regulation of reactive oxygen species biosynthetic process], in Mitochondria, Liver (PMID 22509279)
- [camphene co-treated with geraniol] inhibits the reaction [nimesulide results in increased positive regulation of superoxide anion generation], in Mitochondria, Liver (PMID 22509279)
- [camphene co-treated with geraniol] inhibits the reaction [nimesulide results in increased protein oxidation], in Mitochondria, Liver (PMID 22509279)
- [camphene co-treated with geraniol] inhibits the reaction [nimesulide results in increased protein oxidation], in Liver, Cytosol (PMID 22509279)
- [camphene co-treated with geraniol] inhibits the reaction [nimesulide results in increased reactive nitrogen species metabolic process], in Mitochondria, Liver (PMID 22509279)
- [camphene co-treated with geraniol] inhibits the reaction [[nimesulide results in increased reactive nitrogen species metabolic process] which results in increased abundance of Reactive Nitrogen Species], in Mitochondria, Liver (PMID 22509279)
